Candidate Homo sapiens genes, from OCR of the figure and alias matching: KIT, OAT, MAPK12, NOS3, EGF, RAC3, MME, GAPDH, AR, BST1, NCF1, EGFR, TGFA, HLA-A, ACE, DAPK2, MAPK14, MMP1, ENG, CD40LG, CRP, AGT, F2, HPSE, ACE2, SELP, SON, JAK2, ALB, STAT3, NF1

Caption: (A) Constructed minimum protein-protein interaction network between targets of AGS-IV. Red and green nodes denote putative targets of AGS-IV. Red nodes have been reported in the literature as drug targets or potential targets for CVD therapy; green nodes are predicted by the INVDOCK but with no literature support. Grey nodes are proteins that link the targets together. The network was decomposed into topological compact modules, labeled with numbers, by a simulated annealing algorithm. (B) Drug-target network for cardiovascular drugs related to AGS-IV. Circles and triangles represent drugs and targets, respectively. AGS-IV and its putative direct targets are highlighted in red. Nodes for other drugs are colored according to their ATC codes at the 4th level (ATC codes are codes in the Anatomical Therapeutic Chemical (ATC) Classification System used for the classification of drugs, which is controlled by the WHO Collaborating Centre for Drug Statistics Methodology (WHOCC). Drugs are classified into groups at 5 different levels in this coding system, in which the 4th level of the code indicates the chemical/therapeutic/pharmacological subgroup). (C) Target-pathway network for putative targets of AGS-IV. Circles and squares represent targets and pathways, respectively. Target nodes are colored according to Drugbank drug classes. Known targets of approved CVD drugs are highlighted in red. (D) Pathway associated with myocardial ischemia injury. This pathway was constructed by integrating pathways reported to be involved in the process of myocardial ischemia injury, including the calcium signaling, MAPK, JAK-STAT and NF-KB pathway. Red and pink boxes indicate putative target proteins of AGS-IV; targets in red were experimentally validated in this study.
Paper: Therapeutic Effects of Astragaloside IV on Myocardial Injuries: Multi-Target Identification and Network Analysis. Jing Zhao, et al. PLoS One. 2012;7(9):e44938. PMC3444501, Figure 4
Pathway figure: Therapeutic Effects of Astragaloside IV on Myocardial Injuries: Multi-Target Identification and Network Analysis
